Peptidase T (pepT, b1127, UniProt P29745); also called Aminotripeptidase, Tripeptidase, Tripeptide aminopeptidase

Organism: Escherichia coli K-12 MG1655
EC: 3.4.11.4
Location: Cytoplasm
General function: Involved in metallopeptidase activity
Specific function: Cleaves the N-terminal amino acid of tripeptides

Gene Ontology:
Component: cell part; cytoplasm; intracellular part
Function: aminopeptidase activity; binding; catalytic activity; cation binding; exopeptidase activity; hydrolase activity; ion binding; metal ion binding; metallopeptidase activity; peptidase activity; peptidase activity, acting on L-amino acid peptides; protein binding; transition metal ion binding; tripeptide aminopeptidase activity; zinc ion binding
Process: cellular metabolic process; macromolecule metabolic process; metabolic process; peptide metabolic process; protein metabolic process; proteolysis

References:
PMID 16021622, PMID 9278503, PMID 1939142, PMID 16738553, PMID 8244951, PMID 8905232